EC 1.2.1.49: 2-oxoaldehyde dehydrogenase (NADP+) (BRENDA)
Reaction: a 2-oxoaldehyde + NADP+ + H2O = a 2-oxo carboxylate + NADPH + H+
Class: Oxidoreductases > Acting on the aldehyde or oxo group of donors > With NAD+ or NADP+ as acceptor
Synonyms: 2-ketoaldehyde dehydrogenase, alpha-ketoaldehyde dehydrogenase, methylglyoxal dehydrogenase, NADP-dependent alpha-ketoaldehyde dehydrogenase, NADP-linked alpha-ketoaldehyde dehydrogenase
BRENDA pathways: chorismate metabolism
KEGG pathways: Propanoate metabolism; Pyruvate metabolism
MetaCyc pathways: methylglyoxal degradation II; methylglyoxal degradation IV; methylglyoxal degradation V

Protein in Ovis aries: studied in [Dunkerton 1976, Dunkerton 1975, Jellum 1968, Monder 1967]
Natural substrates and products in Ovis aries: methylglyoxal + NADP+ + H2O -> pyruvate + NADPH + H+ [Dunkerton 1976, Dunkerton 1975, Jellum 1968]; 2-keto-3-deoxy-D-glucose + NADP+ + H2O -> 2-keto-3-deoxy-D-gluconic acid + NADPH + H+ [Jellum 1968]; methylglyoxal + NADP+ + H2O -> pyruvate + NADPH + H+ (ir) [Monder 1967]
Substrates and products in Ovis aries: 2-oxoaldehydes + NADP+ + H2O -> 2-oxo acids + NADPH (enzyme from sheep or rat liver also active with NAD+, see also EC 1.2.1.23) [Dunkerton 1976, Dunkerton 1975, Jellum 1968, Monder 1967]; the presence of L-2-aminopropan-1-ol is necessary to activate the enzyme [Dunkerton 1976, Dunkerton 1975]; the presence of amines like Tris, 2-amino-2-methylpropane-1,3-diol, 2-amino-2-methylpropan-1-ol, 2-aminopropane-1,3-diol, 2-aminopropane or 2-aminobutan-1-ol is necessary to activate the enzyme [Dunkerton 1975]; 2-keto-3-deoxy-D-glucose + NADP+ + H2O <=> 2-keto-3-deoxy-D-gluconate + NADPH + H+ [Jellum 1968]
Cofactors in Ovis aries: NAD+ (enzyme from sheep or rat liver, see also EC 1.2.1.23) [Dunkerton 1976, Dunkerton 1975, Jellum 1968, Monder 1967]; NADP+ [Dunkerton 1976, Dunkerton 1975, Jellum 1968, Monder 1967]; 3-acetyl-pyridine adenine dinucleotide and thionicotinamide adenine dinucleotide are also effective oxidants [Monder 1967]
Activators (+) in Ovis aries: L-2-Aminopropan-1-ol (activation of aldehyde oxidation) [Dunkerton 1976, Dunkerton 1975]; 2-amino-2-methylpropan-1-ol (activation of aldehyde oxidation) [Dunkerton 1975]; 2-amino-2-methylpropane-1,3-diol (activation of aldehyde oxidation) [Dunkerton 1975]; 2-Aminobutan-1-ol (activation of aldehyde oxidation) [Dunkerton 1975]; 2-aminopropane (activation of aldehyde oxidation) [Dunkerton 1975]; 2-aminopropane-1,3-diol (activation of aldehyde oxidation) [Dunkerton 1975]; Tris (activation of aldehyde oxidation) [Dunkerton 1975]
Inhibitors (-) in Ovis aries: barbiturates [Dunkerton 1975, Monder 1967]; Nitro-alcohols [Dunkerton 1975]; glycine buffer (complete blockage of the reaction) [Monder 1967]; hydrazine (1-3 mM) [Monder 1967]; N-ethylmaleimide (1-3 mM) [Monder 1967]; N-tris(hydroxymethyl)methylglycine [Monder 1967]; p-hydroxymercuribenzoate (1-3 mM) [Monder 1967]; Sodium bisulfite (1 mM) [Monder 1967]; Sodium cyanide (1 mM) [Monder 1967]
KM in Ovis aries: 0.0045 mM for NADP+ [Dunkerton 1976]; 0.21-0.83 mM for methylglyoxal [Dunkerton 1976, Monder 1967]; 0.83 mM for methylglyoxal [Dunkerton 1976]; 0.83 mM for methylglyoxal (amine as activator in aldehyde oxidation) [Dunkerton 1976]; 0.83 mM for methylglyoxal (in the presence of L-2-aminopropan-1-ol (Km 83 mM), at pH 9.3 and 25°C) [Dunkerton 1976]; 0.4 mM for NADP+ [Jellum 1968]; 1.2 mM for 2-keto-3-deoxy-D-glucose [Jellum 1968]; 0.033 mM for NADP+ [Monder 1967]; 0.21 mM for methylglyoxal [Monder 1967]
Specific activity in Ovis aries: 0.24 µmol/min/mg [Dunkerton 1976]; 0.23 µmol/min/mg [Monder 1967]
Source tissue in Ovis aries: liver [Dunkerton 1976, Dunkerton 1975, Jellum 1968, Monder 1967]; adrenal gland [Monder 1967]
pH optimum in Ovis aries: 9.3 [Dunkerton 1975]
pH range in Ovis aries: 7.8 (not active below) [Dunkerton 1975]; 6.5 (not active below) [Monder 1967]; 9.4 (activity increases up to, Tris buffer) [Monder 1967]; 10.5 (activity increases up to, carbonate buffer) [Monder 1967]
Storage in Ovis aries: 4°C, pH 7.4, 50 mM NaCl, 5 mM 2-amino-2-methylpropane-1,3-diol, 20 days [Dunkerton 1975]
Purification in Ovis aries: using ammonium sulfate fractionation, column chromatography on DEAE-cellulose, phosphocellulose, Sephadex G-200, hydroxylapatite, and DEAE-cellulose [Dunkerton 1975]; using treatment with acetone, ammonium sulfate fractionation, and gel filtration on Sephadex G-25 [Jellum 1968]; using acetone powder extract, ammonium sulfate fractionation, alumina C-gamma gel and column chromatography on Sephadex G-200 [Monder 1967]

Protein in Rattus norvegicus: studied in [Jellum 1968, Vander Jagt 1982, Vander Jagt 1977]; inbred strains, recombinant inbred strains [Bender 1994]
Natural substrates and products in Rattus norvegicus: 2-keto-3-deoxy-D-glucose + NADP+ + H2O -> 2-keto-3-deoxy-D-gluconic acid + NADPH + H+ [Jellum 1968]; methylglyoxal + NADP+ + H2O -> pyruvate + NADPH + H+ [Jellum 1968, Bender 1994, Vander Jagt 1982]; methylglyoxal + NADP+ + H2O -> pyruvate + NADPH + H+ (ir) [Vander Jagt 1977]
Substrates and products in Rattus norvegicus: 2-oxoaldehydes + NADP+ + H2O -> 2-oxo acids + NADPH (enzyme from sheep or rat liver also active with NAD+, see also EC 1.2.1.23) [Jellum 1968]; 2-oxoaldehydes + NADP+ + H2O -> 2-oxo acids + NADPH [Bender 1994]; L-serine methyl ester or L-2-aminopropan-1-ol are necessary to activate the enzyme [Vander Jagt 1982]; the only known amine which activates the enzyme at physiological pH is L-serine methyl ester, L-2-amino-1-propanol gives very little activity but D,L-2-amino-1-propanol activates the enzyme [Vander Jagt 1977]
Cofactors in Rattus norvegicus: NAD+ (enzyme from sheep or rat liver, see also EC 1.2.1.23) [Jellum 1968]; NADP+ [Jellum 1968, Vander Jagt 1982, Vander Jagt 1977]; NAD+ (Mgd1 and Mgd2 enzymes use also NAD+ as cofactor, see also EC 1.2.1.23) [Bender 1994]; NADP+ (isoenzyme Mgd3 is exclusively NADP+-dependent) [Bender 1994]
Activators (+) in Rattus norvegicus: L-2-Aminopropan-1-ol (activation of aldehyde oxidation) [Vander Jagt 1982]; L-serine methyl ester (activation of aldehyde oxidation) [Vander Jagt 1982, Vander Jagt 1977]; D,L-2-amino-1-propanol (activation of aldehyde oxidation) [Vander Jagt 1977]
KM in Rattus norvegicus: 0.14 mM for methylglyoxal [Vander Jagt 1977]; 0.21-0.83 mM for methylglyoxal [Vander Jagt 1977]; 0.8 mM for NADP+ [Vander Jagt 1977]; 8 mM for methylglyoxal (amine as activator in aldehyde oxidation) [Vander Jagt 1977]; 8 mM for methylglyoxal (in the presence of L-serine methyl ester (Km 8.0 mM)) [Vander Jagt 1977]
Specific activity in Rattus norvegicus: 7.25 µmol/min/mg [Vander Jagt 1982, Vander Jagt 1977]
Source tissue in Rattus norvegicus: liver [Jellum 1968, Bender 1994, Vander Jagt 1982, Vander Jagt 1977]; heart [Bender 1994]; kidney [Bender 1994]
Molecular weight in Rattus norvegicus: 50000 Da (gel filtration) [Vander Jagt 1977]
pH optimum in Rattus norvegicus: 8.5 [Vander Jagt 1977]
pH range in Rattus norvegicus: 9.3 (activity falls abruptly above) [Vander Jagt 1977]
pH stability in Rattus norvegicus: 9.3 (not stable above) [Vander Jagt 1977]
Storage in Rattus norvegicus: -20°C, 50% glycerol [Vander Jagt 1982, Vander Jagt 1977]
Cloning in Rattus norvegicus: detection of three Mgd loci, which show a restrictive tissue expression, Mgd1 and Mgd2 are preferentially expressed in liver and kidney, Mgd3 is expressed apparently exclusively in heart [Bender 1994]
Purification in Rattus norvegicus: using ammonium sulfate fractionation and chromatography on DEAE-Sephadex A-50 column, Blue-dextran affinity column and CM-Sephadex C-50 column [Vander Jagt 1982]; using ammonium sulfate fractionation and chromatography on DEAE-Sephadex column, Blue-dextran affinity column and CM-Sephadex column [Vander Jagt 1977]

Protein in Capra hircus: studied in [Ray 1982a, Ray 1982b]
Natural substrates and products in Capra hircus: methylglyoxal + NADP+ + H2O -> pyruvate + NADPH + H+ [Ray 1982a, Ray 1982b]
Substrates and products in Capra hircus: 2-oxoaldehydes + NADP+ + H2O -> 2-oxo acids + NADPH [Ray 1982a, Ray 1982b]
Cofactors in Capra hircus: NADP+ [Ray 1982a, Ray 1982b]
Inhibitors (-) in Capra hircus: dihydroxyacetone [Ray 1982b]
KM in Capra hircus: 0.04 mM for NADP+ [Ray 1982a, Ray 1982b]; 0.21-0.83 mM for methylglyoxal [Ray 1982a]; 0.5 mM for methylglyoxal [Ray 1982a]
Specific activity in Capra hircus: 2.6 µmol/min/mg [Ray 1982a]
Source tissue in Capra hircus: liver [Ray 1982a]
Subunits in Capra hircus: monomer (1 * 43000, SDS-PAGE) [Ray 1982a]
Molecular weight in Capra hircus: 42000 Da (gel filtration) [Ray 1982a]; 43000 Da (1 * 43000, SDS-PAGE) [Ray 1982a]
pH optimum in Capra hircus: 8 [Ray 1982a]

Protein in Homo sapiens: studied in [Vander Jagt 2003]
Natural substrates and products in Homo sapiens: methylglyoxal + NADP+ + H2O -> pyruvate + NADPH (contributes to the detoxification of methylglyoxal) [Vander Jagt 2003]
Substrates and products in Homo sapiens: methylglyoxal + NADP+ + H2O -> pyruvate + NADPH [Vander Jagt 2003]
Activators (+) in Homo sapiens: Amines (several amines stimulate activity) [Vander Jagt 2003]; DL-2-amino-1-propanol (required, best activator of the reaction) [Vander Jagt 2003]
Source tissue in Homo sapiens: liver [Vander Jagt 2003]
Subunits in Homo sapiens: monomer [Vander Jagt 2003]
Molecular weight in Homo sapiens: 40000 Da (SDS-PAGE) [Vander Jagt 2003]
pH optimum in Homo sapiens: 9.5 [Vander Jagt 2003]
pH range in Homo sapiens: 8.5-10 (very low activity at physiological pH) [Vander Jagt 2003]

References:
[Ray 1982a] Ray, S.; Ray, M. Purification and characterization of NAD and NADP-linked alpha-ketoaldehyde dehydrogenases involved in catalyzing the oxidation of methylglyoxal to pyruvate (1982), J. Biol. Chem., 257, 10566-10570.
[Ray 1982b] Ray, M.; Ray, S. On the interaction of nucleotides and glycolytic intermediates with NAD-linked alpha-ketoaldehyde dehydrogenase (1982), J. Biol. Chem., 257, 10571-10574.
[Dunkerton 1976] Dunkerton, J.; James, S.P. Some observations on the NADP+-linked oxidation of methylglyoxal catalysed by 2-Oxoaldehyde dehydrogenase (1976), Biochem. J., 153, 503-504.
[Dunkerton 1975] Dunkerton, J.; James, S.P. Purification of 2-oxoaldehyde dehydrogenase and its dependence on unusual amines (1975), Biochem. J., 149, 609-617.
[Jellum 1968] Jellum, E.; Biochim. Biophys. Acta 165, 357-363 (1968) Metabolism of the ketoaldehyde 2-keto-3-deoxyglucose
[Monder 1967] Monder, C. alpha-Keto aldehyde dehydrogenase, an enzyme that catalyzes the enzymic oxidation of methylglyoxal to pyruvate (1967), J. Biol. Chem., 242, 4603-4609.
[Bender 1994] Bender, K.; Seibert, R.T.; Wienker, T.F.; Kren, V.; Pravenec, M.; Bissbort, S. Biochemical genetics of methylglyoxal dehydrogenases in the laboratory rat (Rattus norvegicus) (1994), Biochem. Genet., 32, 147-154.
[Vander Jagt 1982] Vander Jagt, D.L. 2-Ketoaldehyde dehydrogenase from rat liver (1982), Methods Enzymol., 89, 513-515.
[Vander Jagt 1977] Vander Jagt, D.L.; Davidson, L.M. Purification and characterization of 2-oxoaldehyde dehydrogenase from rat liver (1977), Biochim. Biophys. Acta, 484, 260-267.
[Vander Jagt 2003] Vander Jagt, D.L.; Hunsaker, L.A. Methylglyoxal metabolism and diabetic complications: roles of aldose reductase, glyoxalase-I, betaine aldehyde dehydrogenase and 2-oxoaldehyde dehydrogenase (2003), Chem. Biol. Interact., 143-144, 341-351.